Biosynthesis of siderophore group nonribosomal peptides

ModelSEED model template for fungi. Each reaction is followed by the functional roles that bring it into a model.

Chorismate <=> Isochorismate (rxn01258; conditional)
  requires: Menaquinone-specific isochorismate synthase (EC 5.4.4.2) OR Isochorismate synthase (EC 5.4.4.2) of siderophore biosynthesis OR Isochorismate synthase (EC 5.4.4.2) OR isochorismate synthase (EC 5.4.4.2)
H2O + Isochorismate => Pyruvate + 2,3-Dihydroxy-2,3-dihydrobenzoate (rxn02177; conditional)
  requires: Isochorismatase (EC 3.3.2.1) [enterobactin] siderophore OR Isochorismatase (EC 3.3.2.1)
NAD + 2,3-Dihydroxy-2,3-dihydrobenzoate => NADH + H+ + 2,3-Dihydroxybenzoate (rxn01094; conditional)
  requires: 2,3-dihydro-2,3-dihydroxybenzoate dehydrogenase (EC 1.3.1.28) [enterobactin] siderophore
Isochorismate => Pyruvate + SALC (rxn04454; conditional)
  requires: Spore photoproduct lyase (EC 4.1.99.-)